# Spina Bifida
Organism: Homo sapiens
Source: DisGeNet, disease

Members (17):
CCL2, CELSR1, CFL1, CHKA, DACT1, FGFR2, MTHFR, PARD3, PAX3, PCMT1, PCYT1A, PDGFRA, PON1, SCRIB, TXN2, VANGL1, VANGL2